Relations of Homo sapiens PDYN in Comparative Toxicogenomics Database, through Pathway Commons
This database curates links between chemicals and genes. Its gene-to-gene pairs are inferred by rule, often only because both genes are linked to the same chemical, so the cited papers may not show a direct effect.

PDYN has its expression controlled by NOG [PMID 27188386]; SOD1 [PMID 30503815].
PDYN is affected by 4-hydroxynon-2-enal [PMID 12419474]; 5-aza-2'-deoxycytidine [PMID 23300844]; CGP 52608 [PMID 28238834]; N(alpha)-methyl-L-tryptophan [PMID 31054353]; Resveratrol [PMID 30503815]; aflatoxin B1 [PMID 27153756]; amiodarone [PMID 19774075]; benzo[a]pyrene [PMID 22316170, 27901495]; cisplatin [PMID 23300844]; cocaine [PMID 7905595, 10943692, 10971637, 11427339, 11739600, 12523490 and 10 more]; dorsomorphin [PMID 27188386]; doxorubicin [PMID 29803840]; entinostat [PMID 26272509, 27188386]; ethanol [PMID 17934066]; fomepizole [PMID 17934066]; heroin [PMID 16710320]; hydrogen peroxide [PMID 12419474]; panobinostat [PMID 26272509, 27188386]; paracetamol [PMID 26690555]; sodium arsenite [PMID 28589171]; trichostatin A [PMID 24204683, 24935251, 26272509, 27188386]; valproic acid [PMID 17963808, 23179753, 24383497, 25979313, 26272509, 27188386 and 1 more]; vorinostat [PMID 26272509, 27188386].
PDYN is in a complex with RORA.